Organism: Clostridioides difficile (strain 630) (Peptoclostridium difficile)

Member: Lipoprotein signal peptidase, gene lspA (CD630_25970), UniProt Q182T8, EC 3.4.23.36
  Release of signal peptides from bacterial membrane prolipoproteins. Hydrolyzes -Xaa-Yaa-Zaa-|-(S,diacylglyceryl)Cys-, in which Xaa is hydrophobic (preferably Leu), and Yaa (Ala or Ser) and Zaa (Gly or Ala) have small, neutral side chains.
  Location: Cell membrane; Multi-pass membrane protein
  Evidence for the pathway: by sequence model

Pathway: lipoprotein biosynthesis (signal peptide cleavage) (protein modification) in Clostridioides difficile (strain 630) (Peptoclostridium difficile).
